# L-lysine---[L-lysyl-carrier protein] ligase
EC 6.2.1.77
Also called: scoA (gene name)

Reactions in KEGG
* ATP + L-Lysine + [L-Lysyl-carrier protein] <=> AMP + Diphosphate + L-Lysyl-[L-lysyl-carrier protein] (R13534)
* ATP + L-Lysine <=> Diphosphate + (L-Lysyl)adenylate (R13535)
* (L-Lysyl)adenylate + [L-Lysyl-carrier protein] <=> AMP + L-Lysyl-[L-lysyl-carrier protein] (R13536)

Orthologs
* isonitrile lipopeptide synthase / L-lysine---[L-lysyl-carrier protein] ligase (scoA, K28321)
